Decreased, Mitochondrial Fatty Acid Beta Oxidation leads to Accumulation, Triglyceride
Key event relationship 2264, AOP-Wiki
Upstream event: Decreased, Mitochondrial Fatty Acid Beta Oxidation
Downstream event: Accumulation, Triglyceride

Part of:
- Glucocorticoid Receptor activation leading to hepatic steatosis (AOP 318)